Butanoate metabolism in an unnamed organism
Subsystem of hp26695 (BioModels MODEL2404260001), a genome-scale metabolic model of an unnamed organism. It holds 2 reactions and 3 genes.
The model assigns no subsystems; reactions are grouped by the KEGG pathway of their KEGG reaction, so a group may be only a fragment of its pathway.

1. Acetyl-CoA C-acetyltransferase, EC 2.3.1.9
   2 Acetyl-CoA <=> Acetoacetyl-CoA + CoA  (cytosol)
   Genes: HP0690

2. 3-oxoacid CoA-transferase (Succinyl-CoA: acetoacetate), EC 2.8.3.5
   Acetoacetate + Succinyl-CoA => Acetoacetyl-CoA + Succinate  (cytosol)
   Genes: scoA [HP0691] and scoB [HP0692]